Srsf1 (MGI:MGI:98283)
Organism: Mus musculus
Type: Gene Ontology causal activity model

Annotated activities:
- Srsf1 has RNA binding [GO_REF:0000008]
- Srsf1 has RS domain binding; input Rsrc1 [PMID 15798186]
- Srsf1 has mRNA binding [PMID 21984414]
- Srsf1 acts causally upstream of or within in utero embryonic development [PMID 15652482]
- Srsf1 acts causally upstream of or within RNA splicing [PMID 15798186]
- Srsf1 acts causally upstream of or within cardiac muscle contraction [PMID 15652482]
Other statements:
- Srsf1 (located in nuclear speck (part of hippocampus; part of CNS neuron (sensu Vertebrata))) [PMID 20729808]
- Srsf1 (located in nuclear speck (part of neural stem cell)) [PMID 21191184]
- Srsf1 (located in nuclear speck) [GO_REF:0000008]
- Srsf1 (located in nucleus) [PMID 21984414]